Reaction: S-adenosyl-L-homocysteine (MNXM1102167) + H(+) (MNXM1) + 3',4',5-trihydroxy-3,7-dimethoxyflavone (MNXM2325) = S-adenosyl-L-methionine (MNXM1363767) + 3',4',5,7-tetrahydroxy-3-methoxyflavone (MNXM2326)
Mass and charge balanced.
Compounds:
- S-adenosyl-L-homocysteine (MNXM1102167; chebi:57856), C14H20N6O5S, charge 0, SMILES NC1=NC=NC2=C1N=CN2[C@@H]1O[C@H](CSCC[C@H]([NH3+])C(=O)[O-])[C@@H](O)[C@H]1O
- H(+) (MNXM1; mnx:PROTON), H, charge 1, SMILES [H+]
- 3',4',5-trihydroxy-3,7-dimethoxyflavone (MNXM2325; chebi:77710), C17H13O7, charge -1, SMILES COC1=CC2=C(C(=O)C(OC)=C(C3=CC(O)=C(O)C=C3)O2)C([O-])=C1
- S-adenosyl-L-methionine (MNXM1363767; chebi:59789), C15H23N6O5S, charge 1, SMILES C[S+](CC[C@H]([NH3+])C(=O)[O-])C[C@H]1O[C@@H](N2C=NC3=C2N=CN=C3N)[C@H](O)[C@@H]1O
- 3',4',5,7-tetrahydroxy-3-methoxyflavone (MNXM2326; chebi:57928), C16H11O7, charge -1, SMILES COC1=C(C2=CC(O)=C(O)C=C2)OC2=C(C1=O)C(O)=CC([O-])=C2

The same reaction in each source database:
- KEGG: S-Adenosyl-L-methionine + 3-O-Methylquercetin <=> S-Adenosyl-L-homocysteine + 3,7-Di-O-methylquercetin
- MetaCyc: S-adenosyl-L-methionine + 3-O-methylquercetin => S-adenosyl-L-homocysteine + 3,7-dimethylquercetin
- Rhea: 3',4',5,7-tetrahydroxy-3-methoxyflavone + S-adenosyl-L-methionine = 3',4',5-trihydroxy-3,7-dimethoxyflavone + S-adenosyl-L-homocysteine + H(+)
- ModelSEED: S-Adenosyl-L-methionine + 3-O-Methylquercetin = S-Adenosyl-homocysteine + 3,7-Di-O-methylquercetin

Names: S-adenosyl-L-methionine:3',4',5,7-tetrahydroxy-3-methoxyflavone 7-O-methyltransferase; S-Adenosyl-L-methionine:3',4',5,7-tetrahydroxy-3-methoxyflavone 7-O-methyltransferase; 3-methylquercetin 7-O-methyltransferase; 3-methylquercitin 7-O-methyltransferase [mis-spelt]; 7-O-methyltransferase; 7-OMT; R05323; S-Adenosyl-L-methionine:3',4',5,7-tetrahydroxy-3-methoxyflavone; S-adenosyl-L-methionine:5,7,3',4'-tetrahydroxy-3-methoxyflavone 7-O-methyltransferase; flavonol 7-O-methyltransferase; flavonol 7-methyltransferase
EC numbers: 2.1.1.82 (3-methylquercetin 7-O-methyltransferase)
Source identifiers: KEGG R05323, MetaCyc 2.1.1.82-RXN, Rhea 16181, ModelSEED rxn03633
MetaNetX MNXR109482
